TAB1 (TGF-beta activated kinase 1 (MAP3K7) binding protein 1)
Homo sapiens, PhosphoSitePlus regulatory sites

Protein type: Activator; Motility/polarity/chemotaxis
UniProt: Q15750

Modified sites with a known effect (11):
- K294 ubiquitylation: LMSEGLYkALEAAHG | process: signaling pathway regulation | note: TRIM26 enhances TLRs-induced NF-kB and MAPK signaling. | PMID 34017102
- K319 ubiquitylation: MIDTEFAkQTSLDAV | process: signaling pathway regulation | note: TRIM26 enhances TLRs-induced NF-kB and MAPK signaling. | PMID 34017102
- K335 ubiquitylation: QAVVDRVkRIHSDTF | process: signaling pathway regulation | note: TRIM26 enhances TLRs-induced NF-kB and MAPK signaling. | PMID 34017102
- S395 O-GlcNAc: YPVSVPYsSAQSTSK | function: activity, induced; phosphorylation | process: signaling pathway regulation | note: may regulate TAB1 phosphorylation at S438; autophosphorylation of TAK1 T187 is reduced in 0-GlcNAc S395A mutatnt of TAB1 | PMID 22307082
- S423 phosphorylation: QMVNGAHsASTLDEA | function: activity, inhibited; phosphorylation | note: inhibits phosphorylation of TAK1; inhibits TAK1 T187 phosphorylation | PMID 15590691; 19393267
- T431 phosphorylation: ASTLDEAtPTLTNQS | function: activity, inhibited; phosphorylation | note: inhibits phosphorylation of TAK1; inhibits TAK1 T187 phosphorylation | PMID 15590691; 19393267
- S438 phosphorylation: TPTLTNQsPTLTLQS | function: molecular association, regulation; enzymatic activity, induced; phosphorylation | process: carcinogenesis, induced; autophagy, induced; signaling pathway regulation | protein binding: GFAT (induced) | note: TCR-signaling by DUSP14; induces p38 activity; inhibits TAK1 T187 phosphorylation | PMID 19393267; 24403530; 35945223
- S452 phosphorylation: STNTHTQsSSSSSDG | function: intracellular localization; phosphorylation; enzymatic activity, induced | process: transcription, inhibited | note: TAB1 induce p38 MAPK phosphorylation and mRNA destabilization, induces p38 MAPK activation. TAB1 and p38MAPK mutually control eachother's phosphorylation status, activity and intracellular localization. | PMID 22216226
- S453 phosphorylation: TNTHTQSsSSSSDGG | function: intracellular localization; phosphorylation; enzymatic activity, induced | process: transcription, inhibited | note: TAB1 induce p38 MAPK phosphorylation and mRNA destabilization, induces p38 MAPK activation. TAB1 and p38MAPK mutually control eachother's phosphorylation status, activity and intracellular localization. | PMID 22216226
- S456 phosphorylation: HTQSSSSsSDGGLFR | function: intracellular localization; phosphorylation; enzymatic activity, induced | process: transcription, inhibited | note: TAB1 induce p38 MAPK phosphorylation and mRNA destabilization, induces p38 MAPK activation. TAB1 and p38MAPK mutually control eachother's phosphorylation status, activity and intracellular localization. | PMID 22216226
- S457 phosphorylation: TQSSSSSsDGGLFRS | function: intracellular localization; phosphorylation; enzymatic activity, induced | process: transcription, inhibited | note: TAB1 induce p38 MAPK phosphorylation and mRNA destabilization, induces p38 MAPK activation. TAB1 and p38MAPK mutually control eachother's phosphorylation status, activity and intracellular localization. | PMID 22216226
